MNXR108701: 3Beta-Hydroxy-Delta5-Steroid Dehydrogenase

Reaction: NADH + H(+) + 21-hydroxyprogesterone = 21-hydroxypregnenolone + NAD(+)
Mass and charge balanced.
EC numbers: 1.1.1.145 (3beta-hydroxy-Delta(5)-steroid dehydrogenase); 5.3.3.1 (steroid Delta-isomerase)

The same reaction in each source database:
- BiGG HMR_1941 (3Beta-Hydroxy-Delta5-Steroid Dehydrogenase): H+ + Nicotinamide adenine dinucleotide - reduced + 11-Deoxycorticosterone = Nicotinamide adenine dinucleotide + 21-Hydroxypregnenolone
- KEGG R04163 (21-hydroxypregnenolone:NAD+ 3-oxidoreductase): 21-Hydroxypregnenolone + NAD+ <=> 11-Deoxycorticosterone + NADH + H+
- ModelSEED rxn02905 (21-Hydroxypregnenolone:NAD+ 3-oxidoreductase; R04163): NAD + 21-Hydroxypregnenolone = NADH + H+ + DOC
- VMH HMR_1941: Nicotinamide adenine dinucleotide + 21-Hydroxypregnenolone => 11-deoxycorticosterone + h + Nicotinamide adenine dinucleotide - reduced
